Reactions and enzymes of one metabolic pathway
- inositol-polyphosphate multikinase (EC 2.7.1.151) [Homo sapiens IPMK; Mus musculus Ipmk; Saccharomyces cerevisiae S288C ARG82; Arabidopsis thaliana IPK2a, IPK2b]; inositol-1,3,4-trisphosphate 5/6-kinase (EC 2.7.1.159) [Homo sapiens ITPK1; Mus musculus Itpk1; Arabidopsis thaliana ITPK1, ITPK2, ITPK3, ITPK4]; inositol-hexakisphosphate 5-kinase (EC 2.7.4.21) [Homo sapiens IP6K1, IP6K3; Mus musculus Ip6k1, Ip6k3; Saccharomyces cerevisiae S288C KCS1]; inositol-tetrakisphosphate 1-kinase (EC 2.7.1.134) [Homo sapiens ITPK1; Mus musculus Itpk1; Arabidopsis thaliana ITPK1, ITPK2, ITPK3]: ATP + 1D-myo-inositol 3,4,5,6-tetrakisphosphate = ADP + 1D-myo-inositol 1,3,4,5,6-pentakisphosphate
   note: This enzyme also phosphorylates Ins(1,4,5)P(3) to Ins(1,3,4,5)P(4), Ins(1,3,4,5)P(4) to Ins(1,3,4,5,6)P(5), and Ins(1,3,4,5,6)P(4) to Ins(PP)P(4), isomer unknown.  The enzyme from the plant Arabidopsis thaliana can also phosphorylate Ins(1,3,4,6)P(4) and Ins(1,2,3,4,6)P(5) at the D-5-position to produce 1,3,4,5,6-pentakisphosphate and inositol hexakisphosphate (InsP(6)), respectively.  Yeast produce InsP(6) from Ins(1,4,5)P(3) by the actions of this enzyme and EC 2.7.1.158.; natural substrates
   ids: KEGG R03479,R05801; MetaCyc 2.7.1.134-RXN,RXN-7162; SABIO-RK 3273,5392; BRENDA BR47746,BR48647
- inositol-trisphosphate 3-kinase (EC 2.7.1.127) [Homo sapiens ITPKA, ITPKB, ITPKC; Mus musculus Itpka, Itpkc; Saccharomyces cerevisiae S288C ARG82]; inositol-tetrakisphosphate 1-kinase (EC 2.7.1.134) [Homo sapiens ITPK1; Mus musculus Itpk1; Arabidopsis thaliana ITPK1, ITPK2, ITPK3]; inositol-1,3,4-trisphosphate 5/6-kinase (EC 2.7.1.159) [Homo sapiens ITPK1; Mus musculus Itpk1; Arabidopsis thaliana ITPK1, ITPK2, ITPK3, ITPK4]: ATP + 1D-myo-inositol 1,3,4-trisphosphate = ADP + 1D-myo-inositol 1,3,4,6-tetrakisphosphate
   note: natural substrates
   ids: KEGG R03429; MetaCyc 2.7.1.133-RXN; SABIO-RK 3226; BRENDA BR48676
-  (EC 3.1.3); multiple inositol-polyphosphate phosphatase (EC 3.1.3.62) [Homo sapiens MINPP1; Mus musculus Minpp1]: inositol 1,3,4,5,6-pentakisphosphate + H2O = inositol 1,4,5,6-tetrakisphosphate + phosphate
   note: In the presence of 5 mM MgATP, |FRAME: CPD-1107| was metabolized to |FRAME: CPD-178| by cell-free systems prepared from the rat pancreatoma cell line AR4-2J |CITS: [1328236]|.; natural substrates
   ids: MetaCyc RXN-10945,RXN-10955; BRENDA BS360945
- inositol-tetrakisphosphate 5-kinase (EC 2.7.1.140) [Homo sapiens IPMK; Mus musculus Ipmk; Arabidopsis thaliana IPK2a, IPK2b]; inositol-polyphosphate multikinase (EC 2.7.1.151) [Homo sapiens IPMK; Mus musculus Ipmk; Saccharomyces cerevisiae S288C ARG82; Arabidopsis thaliana IPK2a, IPK2b]; inositol-1,3,4-trisphosphate 5/6-kinase (EC 2.7.1.159) [Homo sapiens ITPK1; Mus musculus Itpk1; Arabidopsis thaliana ITPK1, ITPK2, ITPK3, ITPK4]: ATP + 1D-myo-inositol 1,3,4,6-tetrakisphosphate = ADP + 1D-myo-inositol 1,3,4,5,6-pentakisphosphate
   note: natural substrates
   ids: KEGG R03478; MetaCyc 2.7.1.140-RXN; SABIO-RK 3272; BRENDA BR47751
Gene names in square brackets are Swiss-Prot proteins with that EC number.

Pathway: D-myo-inositol (1,4,5,6)-tetrakisphosphate biosynthesis (MetaCyc pathway; reactions matched in BKMS-react)